Putative polysaccharide export protein GfcE (gfcE, b0983, UniProt P0A932)

Organism: Escherichia coli K-12 MG1655
General function: ion transport
Specific function: May be involved in polysaccharide transport.

Gene Ontology:
Function: cell outer membrane; ion transport; polysaccharide transmembrane transporter activity; pore complex; porin activity